YHC1 (SGD:S000004289)
GO-CAM causal activity model. Organism: Saccharomyces cerevisiae S288C.

Annotated activities:
- YHC1 has mRNA binding; input NAM8; input SMD1; input SMD3; input SNP1; input SNU56; input STO1 [physical interaction: PMID 10072386]
- YHC1 acts in mRNA 5'-splice site recognition [mutant phenotype: PMID 12214237]
- YHC1 acts in mRNA splicing, via spliceosome [physical interaction: PMID 10072386]
- YHC1 acts in positive regulation of RNA binding [direct assay: PMID 28829039]
- YHC1 has pre-mRNA 5'-splice site binding [direct assay: PMID 12214237]
- YHC1 has zinc ion binding [automatically integrated combinatorial: PMID 30358795]
Other statements:
- YHC1 (part of U1 snRNP) [direct assay: PMID 9630245]
- YHC1 (part of U2-type prespliceosome) [direct assay: PMID 16618970]
- YHC1 (part of commitment complex) [physical interaction: PMID 10072386]